Tdgf1: innate immunity interactions
Curated in InnateDB. Organism: Mus musculus.

- ACVR1B interacts with Tdgf1 (physical association; ACVR1B rna). anti tag coimmunoprecipitation, kidney cell line, PMID 12052855
- Nodal interacts with Tdgf1 (physical association). anti tag coimmunoprecipitation, kidney cell line, PMID 12052855